Reaction: a [protein] containing a Glu-X motif + H2O = L-glutamo group + N-terminal L-alpha-amino-acid residue
Not balanced or not checked.

The same reaction in each source database:
- MetaCyc: a [protein] containing a Glu-X motif + H2O => a [protein] C-terminal L-glutamate + an N-terminal amino acyl-[protein]

Names: glutamyl endopeptidase
EC numbers: 3.4.21.19 (glutamyl endopeptidase)
Source identifiers: MetaCyc 3.4.21.19-RXN
MetaNetX MNXR198755
